Pathway: betaine biosynthesis via choline pathway
Organism: Burkholderia multivorans (strain ATCC 17616 / 249)

Class: Amine and polyamine biosynthesis

Regulator: HTH-type transcriptional regulator BetI, gene betI (Bmul_3538), UniProt A9AN01
  Function: Repressor involved in the biosynthesis of the osmoprotectant glycine betaine. It represses transcription of the choline transporter BetT and the genes of BetAB involved in the synthesis of glycine betaine (By similarity).

Sub-pathway: betaine aldehyde from choline (cytochrome c reductase route)
Step 1 of 1: Oxygen-dependent choline dehydrogenase, gene betA (Bmul_3536), UniProt A9AMZ9, EC 1.1.99.1, 1.2.1.8
  choline + A = betaine aldehyde + AH2 [RHEA:17433]
  betaine aldehyde + NAD(+) + H2O = glycine betaine + NADH + 2 H(+) [RHEA:15305]
  Cofactors: FAD
  Function: Involved in the biosynthesis of the osmoprotectant glycine betaine. Catalyzes the oxidation of choline to betaine aldehyde and betaine aldehyde to glycine betaine at the same rate.
  Evidence for the pathway: by sequence model

Sub-pathway: betaine from betaine aldehyde
Step 1 of 1: Betaine aldehyde dehydrogenase, gene betB (Bmul_3537), UniProt A9AN00, EC 1.2.1.8
  betaine aldehyde + NAD(+) + H2O => glycine betaine + NADH + 2 H(+) [RHEA:15305]
  Cofactors: K(+)
  Evidence for the pathway: by sequence model
